superpathway of cholesterol degradation II (cholesterol dehydrogenase)

52 reactions in ModelSEED biochemistry, ordered through shared intermediates.

1. R05298 (rxn03610): Pyruvate + Propanal <=> 4-Hydroxy-2-oxohexanoate. EC 4.1.3.-, 4.1.3.39, 4.1.3.43; dG'0 -2.7 +/- 0.3 kcal/mol (eQuilibrator)
2. (2Z,4Z)-2-hydroxyhexa-2,4-dienoate hydro-lyase (rxn16807): H2O + (2Z,4Z)-2-Hydroxyhexa-2,4-dienoate <=> 4-Hydroxy-2-oxohexanoate. EC 4.2.1.132; dG'0 -4.4 +/- 0.5 kcal/mol (eQuilibrator)
3. propanal:NAD+ oxidoreductase (CoA-acylating) (rxn09944): NAD + CoA + Propanal <=> NADH + H+ + Propionyl-CoA. EC 1.2.1.-, 1.2.1.87
4. unnamed reaction (rxn47297): Succinyl-CoA + Propionyl-CoA <=> CoA + 5-carboxy-2-methyl-3-oxopentanoyl-CoA
5. unnamed reaction (rxn45581): Acetyl-CoA + 5-carboxy-2-methyl-3-oxopentanoyl-CoA <=> CoA + 7-carboxy-4-methyl-3,5-dioxoheptanoyl-CoA. dG'0 7.4 +/- 0.4 kcal/mol (eQuilibrator)
6. unnamed reaction (rxn42676): NAD + (3R)-7-carboxy-3-hydroxy-4-methyl-5-oxoheptanoyl-CoA <=> NADH + H+ + 7-carboxy-4-methyl-3,5-dioxoheptanoyl-CoA. dG'0 6.3 +/- 0.3 kcal/mol (eQuilibrator)
7. cholesterol dehydrogenase (rxn23108): NAD + Cholesterol <=> NADH + H+ + cholest-5-en-3-one. EC 1.1.1.145; dG'0 2.2 +/- 0.4 kcal/mol (eQuilibrator)
8. cholest-5-en-3-one isomerase (rxn23109): cholest-5-en-3-one <=> Cholestenone. EC 5.3.3.1; dG'0 0.0 +/- 0.0 kcal/mol (eQuilibrator)
9. cholest-4-en-3-one 26-monooxygenase (rxn23197): NADH + O2 + H+ + Cholestenone => H2O + NAD + 3-oxocholest-4-en-26-ol. EC 1.14.13.141
10. 3-oxocholest-4-en-26-ol 26-dehydrogenase (rxn23199): NAD + 3-oxocholest-4-en-26-ol <=> NADH + H+ + 3-oxocholest-4-en-26-al. EC 1.1.1.-; dG'0 6.9 +/- 0.3 kcal/mol (eQuilibrator)
11. 3-oxocholest-4-en-26-al 26-oxidoreductase (rxn23198): H2O + NAD + 3-oxocholest-4-en-26-al => NADH + 2 H+ + 3-oxocholest-4-en-26-oate. EC 1.2.1.-; dG'0 -8.6 +/- 0.4 kcal/mol (eQuilibrator)
12. 3-oxocholest-4-en-26-oate:CoA ligase (rxn23118): ATP + CoA + 3-oxocholest-4-en-26-oate <=> PPi + AMP + 3-oxocholest-4-en-26-oyl-CoA. EC 6.2.1.3, 6.2.1.42; dG'0 -2.8 +/- 0.4 kcal/mol (eQuilibrator)
13. cholest-4-en-3,27-dione-26-CoA dehydrogenase (rxn23119): Acceptor + 3-oxocholest-4-en-26-oyl-CoA <=> 3-oxocholest-4,24-dien-26-oyl-CoA + Donor-H2. EC 1.3.99.-
14. cholest-4,24-dien-3,27-dione-26-CoA hydratase (rxn23120): 24-hydroxy-3-oxocholest-4-en-26-oyl-CoA <=> H2O + 3-oxocholest-4,24-dien-26-oyl-CoA. EC 4.2.1.-; dG'0 -0.2 +/- 0.5 kcal/mol (eQuilibrator)
15. 3-hydroxyacyl-CoA dehydrogenase (rxn23121): NAD + 24-hydroxy-3-oxocholest-4-en-26-oyl-CoA <=> NADH + H+ + 3,24-dioxocholest-4-en-26-oyl-CoA. EC 1.1.1.35; dG'0 6.4 +/- 0.3 kcal/mol (eQuilibrator)
16. propanoyl-CoA C-acyltransferase (rxn23122): CoA + 3,24-dioxocholest-4-en-26-oyl-CoA <=> Propionyl-CoA + 3-oxochol-4-en-24-oyl-CoA. EC 2.3.1.176
17. RXN-12707.c (rxn23123): Acceptor + 3-oxochol-4-en-24-oyl-CoA <=> 3-oxochol-4,22-dien-24-oyl-CoA + Donor-H2. EC 1.3.99.-
18. RXN-12708.c (rxn23124): 22-hydroxy-3-oxochol-4-en-24-oyl-CoA <=> H2O + 3-oxochol-4,22-dien-24-oyl-CoA. EC 4.2.1.-; dG'0 0.6 +/- 0.4 kcal/mol (eQuilibrator)
19. RXN-12709.c (rxn23125): NAD + 22-hydroxy-3-oxochol-4-en-24-oyl-CoA <=> NADH + H+ + 3,22-dioxochol-4-en-24-oyl-CoA. EC 1.1.1.35; dG'0 6.4 +/- 0.3 kcal/mol (eQuilibrator)
20. acetyl-CoA C-acyltransferase (rxn23126): CoA + 3,22-dioxochol-4-en-24-oyl-CoA <=> Acetyl-CoA + 3-one-23,24-bisnorchol-4-en-22-yl-CoA. EC 2.3.1.16; dG'0 -7.4 +/- 0.4 kcal/mol (eQuilibrator)
21. 3-oxo-23,24-bisnorchol-4-en-22-oyl-CoA 17(20)-dehydrogenase (rxn23146): Acceptor + 3-one-23,24-bisnorchol-4-en-22-yl-CoA <=> 3-oxo-23,24-bisnorchol-4,17(20)-dien-22-oyl-CoA + Donor-H2. EC 1.3.99.-
22. 3-oxo-23,24-bisnorchol-4,17(20)-dien-22-oyl-CoA hydratase (rxn23147): 3-oxo-23,24-bisnorchol-4-en-17-ol-22-oyl-CoA => H2O + 3-oxo-23,24-bisnorchol-4,17(20)-dien-22-oyl-CoA. EC 4.2.1.-
23. 3-oxo-23,24-bisnorchol-4-en-17-ol-22-oyl-CoA lyase (rxn23148): 3-oxo-23,24-bisnorchol-4-en-17-ol-22-oyl-CoA <=> Propionyl-CoA + Androstenedione. EC 2.3.1.-
24. androst-4-en-3,17-dione 1-dehydrogenase (rxn23127): Androstenedione + Acceptor <=> Androsta-1,4-diene-3,17-dione + Donor-H2. EC 1.3.99.4
25. androsta-1,4-diene-3,17-dione,NADH:oxygen oxidoreductase (9alpha-hydroxylating) (rxn16701): NADH + O2 + H+ + Androsta-1,4-diene-3,17-dione => H2O + NAD + 9alpha-Hydroxyandrosta-1,4-diene-3,17-dione. EC 1.14.13.142
26. R09885 (rxn16723): 9alpha-Hydroxyandrosta-1,4-diene-3,17-dione <=> 3-Hydroxy-9,10-secoandrosta-1,3,5(10)-triene-9,17-dione
27. 3-hydroxy-9,10-secoandrosta-1,3,5(10)-triene-9,17-dione,FMNH2:oxygen oxidoreductase (rxn16660): O2 + FMNH2 + 3-Hydroxy-9,10-secoandrosta-1,3,5(10)-triene-9,17-dione => H2O + FMN + 3,4-Dihydroxy-9,10-secoandrosta-1,3,5(10)-triene-9,17-dione. EC 1.14.14.12
28. 3,4-Dihydroxy-9,10-secoandrosta-1,3,5(10)-triene-9,17-dione:oxygen 4,5-oxidoreductase (decyclizing) (rxn03152): O2 + 3,4-Dihydroxy-9,10-secoandrosta-1,3,5(10)-triene-9,17-dione => H+ + 3-Hydroxy-5,9,17-trioxo-4,5:9,10-disecoandrosta-1(10),2-dien-4-oate. EC 1.13.11.25
29. 4,5:9,10-diseco-3-hydroxy-5,9,17-trioxoandrosta-1(10),2-diene-4-oate hydrolase ( (2Z,4Z)-2-hydroxyhexa-2,4-dienoate-forming) (rxn16721): H2O + 3-Hydroxy-5,9,17-trioxo-4,5:9,10-disecoandrosta-1(10),2-dien-4-oate => H+ + 3-[(3aS,4S,7aS)-7a-Methyl-1,5-dioxo-octahydro-1H-inden-4-yl]propanoate + (2Z,4Z)-2-Hydroxyhexa-2,4-dienoate. EC 3.7.1.17; dG'0 -12.6 +/- 0.6 kcal/mol (eQuilibrator)
30. 3-[(3aS,4S,7aS)-7a-methyl-1,5-dioxo-octahydro-1H-inden-4-yl]propanoyl-CoA ligase (rxn23149): ATP + CoA + 3-[(3aS,4S,7aS)-7a-Methyl-1,5-dioxo-octahydro-1H-inden-4-yl]propanoate <=> PPi + AMP + 3-[(3aS,4S,7aS)-7a-methyl-1,5-dioxo-octahydro-1H-inden-4-yl]propanoyl-CoA. EC 6.2.1.3, 6.2.1.41; dG'0 -3.2 +/- 1.6 kcal/mol (dGPredictor)
31. 5-hydroxy-3-[(3aS,4S,5R,7aS)-7a-methyl-1,5-dioxo-octahydro-1H-inden-4-yl]propanoyl-CoA 5-dehydrogenase (rxn23150): NADP + 5-hydroxy-3-[(3aS,4S,5R,7aS)-7a-methyl-1,5-dioxo-octahydro-1H-inden-4-yl]propanoyl-CoA <=> NADPH + H+ + 3-[(3aS,4S,7aS)-7a-methyl-1,5-dioxo-octahydro-1H-inden-4-yl]propanoyl-CoA. EC 1.1.1.145; dG'0 2.2 +/- 0.4 kcal/mol (eQuilibrator)
32. 5-hydroxy-3-[(3aS,4S,5R,7aS)-7a-methyl-1,5-dioxo-octahydro-1H-inden-4-yl]propanoyl-CoA dehydrogenase (rxn23151): Acceptor + 5-hydroxy-3-[(3aS,4S,5R,7aS)-7a-methyl-1,5-dioxo-octahydro-1H-inden-4-yl]propanoyl-CoA <=> (2E)-3-[(3aS,4S,5R,7aS)-5-hydroxy-7a-methyl-1-oxo-octahydro-1H-inden-4-yl]prop-2-enoyl-CoA + Donor-H2. EC 1.3.99.-
33. (2E)-3-[(3aS,4S,5R,7aS)-5-hydroxy-7a-methyl-1-oxo-octahydro-1H-inden-4-yl]prop-2-enoate hydratase (rxn23152): 3-[(3aS,4S,5R,7aS)-5-hydroxy-7a-methyl-1-oxo-octahydro-1H-inden-4-yl]-3-hydroxypropanoyl-CoA <=> H2O + (2E)-3-[(3aS,4S,5R,7aS)-5-hydroxy-7a-methyl-1-oxo-octahydro-1H-inden-4-yl]prop-2-enoyl-CoA. EC 4.2.1.-; dG'0 0.6 +/- 0.4 kcal/mol (eQuilibrator)
34. 3-[(3aS,4S,5R,7aS)-5-hydroxy-7a-methyl-1-oxo-octahydro-1H-inden-4-yl]-3-hydroxypropanoate dehydrogenase (rxn23153): NAD + 3-[(3aS,4S,5R,7aS)-5-hydroxy-7a-methyl-1-oxo-octahydro-1H-inden-4-yl]-3-hydroxypropanoyl-CoA <=> NADH + H+ + 3-[(3aS,4S,5R,7aS)-5-hydroxy-7a-methyl-1-oxo-octahydro-1H-inden-4-yl]-3-oxopropanoyl-CoA. EC 1.1.1.35; dG'0 6.4 +/- 0.3 kcal/mol (eQuilibrator)
35. 3-[(3aS,4S,5R,7aS)-5-hydroxy-7a-methyl-1-oxo-octahydro-1H-inden-4-yl]-3-oxopropanoyl-CoA hydrolase (rxn23154): H2O + 3-[(3aS,4S,5R,7aS)-5-hydroxy-7a-methyl-1-oxo-octahydro-1H-inden-4-yl]-3-oxopropanoyl-CoA => Acetyl-CoA + H+ + 3-[(3aS,4S,5R,7aS)-5-hydroxy-7a-methyl-1-oxo-octahydro-1H-indene-4-carboxylate. EC 3.1.2.-; dG'0 -14.4 +/- 0.5 kcal/mol (eQuilibrator)
36. unnamed reaction (rxn45558): Acetyl-CoA + 7-carboxy-4-methyl-5-oxoheptanoyl-CoA <=> CoA + 9-carboxy-6-methyl-3,7-dioxononanoyl-CoA. dG'0 7.4 +/- 0.4 kcal/mol (eQuilibrator)
37. unnamed reaction (rxn44501): 9-carboxy-6-methyl-3,7-dioxononanoyl-CoA => H2O + (3R)-2-(2-carboxyethyl)-3-methyl-6-oxocyclohex-1-ene-1-carboxyl-CoA
38. unnamed reaction (rxn45668): NAD + 3-[(3aS,4S,5R,7aS)-5-hydroxy-7a-methyl-1-oxo-octahydro-1H-indene-4-carboxyl-CoA <=> NADH + H+ + (5R,7aS)-5-hydroxy-7a-methyl-1-oxo-3,5,6,7-tetrahydro-2H-indene-4-carboxyl-CoA
39. unnamed reaction (rxn44419): NAD + (5R,7aS)-5-hydroxy-7a-methyl-1-oxo-3,5,6,7-tetrahydro-2H-indene-4-carboxyl-CoA <=> NADH + H+ + (5R,7aS)-7a-methyl-1,5-dioxo-3,5,6,7-tetrahydro-2H-indene-4-carboxyl-CoA. dG'0 2.2 +/- 0.4 kcal/mol (eQuilibrator)
40. unnamed reaction (rxn42102): H2O + (5R,7aS)-7a-methyl-1,5-dioxo-3,5,6,7-tetrahydro-2H-indene-4-carboxyl-CoA <=> H+ + (3R)-2-(2-carboxyethyl)-3-methyl-6-oxocyclohex-1-ene-1-carboxyl-CoA
41. unnamed reaction (rxn47332): ETF-Oxidized + 7-carboxy-4-methyl-5-oxoheptanoyl-CoA <=> ETF-Reduced + (2E)-7-carboxy-4-methyl-5-oxohept-2-enoyl-CoA
42. unnamed reaction (rxn40921): H2O + (2E)-7-carboxy-4-methyl-5-oxohept-2-enoyl-CoA <=> (3R)-7-carboxy-3-hydroxy-4-methyl-5-oxoheptanoyl-CoA. dG'0 -0.6 +/- 0.4 kcal/mol (eQuilibrator)
43. unnamed reaction (rxn42714): 3-oxocholest-4-en-26-oyl-CoA <=> (25R)-3-oxocholest-4-en-26-oyl-CoA. dG'0 0.0 +/- 0.0 kcal/mol (eQuilibrator)
44. unnamed reaction (rxn47095): ATP + CoA + (25R)-3-oxo-4-cholesten-26-oate <=> PPi + AMP + (25R)-3-oxocholest-4-en-26-oyl-CoA. dG'0 -2.8 +/- 0.4 kcal/mol (eQuilibrator)
45. unnamed reaction (rxn43896): O2 + 2 H+ + 3-oxocholest-4-en-26-ol + 2 Reduced-ferredoxins <=> 2 H2O + 3-oxocholest-4-en-26-al + 2 Oxidized-ferredoxins
46. unnamed reaction (rxn44815): O2 + H+ + 3-oxocholest-4-en-26-al + 2 Reduced-ferredoxins <=> H2O + 3-oxocholest-4-en-26-oate + 2 Oxidized-ferredoxins
47. unnamed reaction (rxn44693): O2 + 2 H+ + Androsta-1,4-diene-3,17-dione + 2 Reduced-ferredoxins <=> H2O + 9alpha-Hydroxyandrosta-1,4-diene-3,17-dione + 2 Oxidized-ferredoxins
48. unnamed reaction (rxn45394): O2 + H+ + 2 Reduced-ferredoxins + (25R)-26-oxocholest-4-en-3-one <=> H2O + 2 Oxidized-ferredoxins + (25R)-3-oxo-4-cholesten-26-oate
49. unnamed reaction (rxn46522): O2 + 2 H+ + 2 Reduced-ferredoxins + (25R)-26-hydroxycholest-4-en-3-one <=> 2 H2O + 2 Oxidized-ferredoxins + (25R)-26-oxocholest-4-en-3-one
50. unnamed reaction (rxn47522): O2 + 2 H+ + Cholestenone + 2 Reduced-ferredoxins <=> H2O + 3-oxocholest-4-en-26-ol + 2 Oxidized-ferredoxins
51. unnamed reaction (rxn48156): Acetyl-CoA + 3-[(3aS,4S,5R,7aS)-5-hydroxy-7a-methyl-1-oxo-octahydro-1H-indene-4-carboxyl-CoA <=> CoA + 3-[(3aS,4S,5R,7aS)-5-hydroxy-7a-methyl-1-oxo-octahydro-1H-inden-4-yl]-3-oxopropanoyl-CoA. dG'0 7.4 +/- 0.4 kcal/mol (eQuilibrator)
52. unnamed reaction (rxn48335): O2 + 2 H+ + Cholestenone + 2 Reduced-ferredoxins <=> H2O + 2 Oxidized-ferredoxins + (25R)-26-hydroxycholest-4-en-3-one

Classes: Cholesterol Degradation; Steroid Degradation; Fatty Acid and Lipid Degradation; Degradation/Utilization/Assimilation

Contains: androstenedione degradation; cholesterol degradation to androstenedione II (cholesterol dehydrogenase)